Inobrodib (USAN)
KEGG drug D12394

## Properties
  Formula: C30H32F2N4O3
  Exact mass: 534.2442
  Mol weight: 534.60

## Efficacy
  Antineoplastic, Transcriptional co-factors inhibitor

## Targets
  CREBBP/EP300

## Pathways of the targets
  cAMP signaling pathway (hsa04024)
  HIF-1 signaling pathway (hsa04066)
  FoxO signaling pathway (hsa04068)
  Cell cycle (hsa04110)
  Pathways in cancer (hsa05200)

## Classification
  Target-based classification of drugs > Enzymes > Transferases (EC2) > Acyltransferases > CREBBP/EP300

## Cross-references
  CAS: 2222941-37-7
  PubChem: 497620807
  PDB-CCD: JHL[PDBj]
